Reaction: (5Z,8Z,11Z,14Z)-eicosatetraenoate + NADPH = NADP(+) + dehydroabietadienal + H2O
Not balanced or not checked.

The same reaction in each source database:
- ModelSEED: H2O + NADP + 2 H+ + dehydroabietadienal = NADPH + Arachidonate

Names: aldehyde dehydrogenase [NAD(P)+]; ALDEHYDE-DEHYDROGENASE-NADORNOP+-RXN.c.metaexp.ARACHIDONIC_ACID_CPD-8724_NADP_NADPH; ALDH; aldehyde:NAD(P)+ oxidoreductase; aldehyde dehydrogenase [NAD(P)(+)]
EC numbers: 1.2.1.5 (aldehyde dehydrogenase [NAD(P)(+)])
Source identifiers: ModelSEED rxn36385
MetaNetX MNXR181703
